NCF2: innate immunity interactions
Curated in InnateDB. Organism: Homo sapiens.

CYBA physically associates with NCF2 (physical association). pull down, PMID 11733522
PLA2G4A forms a complex with CYBB, NCF2, NCF1 (complex assembly). anti bait coimmunoprecipitation, neutrophil, PMID 12913107
PLA2G4A physically associates with NCF2 (physical association). anti bait coimmunoprecipitation, neutrophil, PMID 12913107